Akt-mediated phosphorylation of Bmi1 modulates its oncogenic potential, E3 ligase activity, and DNA damage repair activity in mouse prostate cancer.
Akt-mediated phosphorylation of Bmi1 modulates its oncogenic potential, E3 ligase activity, and DNA damage repair activity in mouse prostate cancer. Karim Nacerddine, et al. J Clin Invest. 2012 May 1;122(5):1920-1932. PMC3336972, F10

Schematic model illustrates the synergy of Bmi1 and PTEN/PI3K/Akt pathways in prostate tumorigenesis. PTEN loss activates the PI3K/Akt pathway and positively modulates p53 levels, leading to the activation of PTEN-induced cellular senescence (PICS). Bmi1 counters cellular senescence by repressing Ink4a/Arf. Upon Akt-mediated phosphorylation, Bmi1 acts mainly through an Ink4a/Arf-independent mechanism to promote prostate carcinogenesis in collaboration with the PI3K/Akt pathway.

Possible Homo sapiens genes, matched automatically to the figure's text: BMI1, AKT2, PIK3R3, CDKN2A, AKT1, AKT3, PIK3CA, PIK3R4, TP53, PIK3CG, PIK3R6, PIK3CD, PIK3R5, PIK3CB
